Escherichia coli serotype O:107 O antigen biosynthesis (MetaCyc pathway; reactions matched in BKMS-react)

1. UDP-N-acetyl-alpha-D-glucosamine + ditrans,octacis-undecaprenyl phosphate = UMP + N-acetyl-alpha-D-glucosaminyl-diphospho-ditrans,octacis-undecaprenol
   enzyme: UDP-N-acetylglucosamine-undecaprenyl-phosphate N-acetylglucosaminephosphotransferase (EC 2.7.8.33) [Escherichia coli K-12 wecA; Bacillus subtilis subsp. subtilis str. 168 tagO]
   note: natural substrates
   ids: KEGG R08856; MetaCyc GLCNACPTRANS-RXN; BRENDA BR49478
2. UDP-N-acetyl-alpha-D-glucosamine + beta-D-Gal-(1rarr3)-alpha-D-GalNAc-PP-Und = UDP + alpha-D-GlcNAc-(1rarr4)-beta-D-Gal-(1rarr3)-GalNAc-PP-Und + H+
   enzyme:  (EC 2.4.1)
   note: natural substrates
   ids: MetaCyc RXN-22125
3. UDP-alpha-D-galactose + alpha-D-GalNAc-PP-Und = beta-D-Gal-(1rarr3)-alpha-D-GalNAc-PP-Und + UDP + H+
   enzyme:  (EC 2.4.1.M15)
   note: natural substrates
   ids: MetaCyc RXN-15659
4. dTDP-beta-L-rhamnose + alpha-D-GlcNAc-(1rarr4)-beta-D-Gal-(1rarr3)-GalNAc-PP-Und = alpha-L-Rha-(1rarr4)-alpha-D-GlcNAc-(1rarr4)-beta-D-Gal-(1rarr3)-GalNAc-PP-Und + dTDP + H+
   enzyme:  (EC 2.4.1)
   note: natural substrates
   ids: MetaCyc RXN-22126
5. UDP-N-acetyl-alpha-D-galactosamine + alpha-L-Rha-(1rarr4)-alpha-D-GlcNAc-(1rarr4)-beta-D-Gal-(1rarr3)-GalNAc-PP-Und = UDP + beta-D-GalNAc-(1rarr3)-alpha-L-Rha-(1rarr4)-alpha-D-GlcNAc-(1rarr4)-beta-D-Gal-(1rarr3)-GalNAc-PP-Und + H+
   enzyme:  (EC 2.4.1)
   note: natural substrates
   ids: MetaCyc RXN-22127
6. N-acetyl-alpha-D-glucosaminyl-diphospho-ditrans,octacis-undecaprenol = N-acetyl-alpha-D-galactosaminyl-diphospho-ditrans,octacis-undecaprenol
   enzyme: N-acetyl-alpha-D-glucosaminyl-diphospho-ditrans,octacis-undecaprenol 4-epimerase (EC 5.1.3.26)
   note: natural substrates
   ids: MetaCyc RXN-14572; BRENDA BR50723
7. beta-D-GalNAc-(1rarr3)-alpha-L-Rha-(1rarr4)-alpha-D-GlcNAc-(1rarr4)-beta-D-Gal-(1rarr3)-GalNAc-PP-Und + H+ = beta-D-GalNAc-(1rarr3)-alpha-L-Rha-(1rarr4)-alpha-D-GlcNAc-(1rarr4)-beta-D-Gal-(1rarr3)-GalNAc-PP-Und + H+
   enzyme: no enzyme assigned
   note: natural substrates
   ids: MetaCyc RXN-22128
8. beta-D-GalNAc-(1rarr3)-alpha-L-Rha-(1rarr4)-alpha-D-GlcNAc-(1rarr4)-beta-D-Gal-(1rarr3)-GalNAc-PP-Und = Escherichia coli serotype O:107 O antigen + di-trans,octa-cis-undecaprenyl diphosphate + H+
   enzyme:  (EC 2.4.99)
   note: natural substrates, protein
   ids: MetaCyc RXN-22129
Gene names in square brackets are Swiss-Prot proteins with that EC number.